2-deoxy-D-ribose 1-phosphate degradation in Vibrio vulnificus (strain CMCP6)

Class: Carbohydrate degradation

Sub-pathway: D-glyceraldehyde 3-phosphate and acetaldehyde from 2-deoxy-alpha-D-ribose 1-phosphate
Step 1 of 2: Phosphopentomutase, gene deoB (VV1_1727), UniProt Q8DBT0, EC 5.4.2.7
  2-deoxy-alpha-D-ribose 1-phosphate = 2-deoxy-D-ribose 5-phosphate [RHEA:27658]
  alpha-D-ribose 1-phosphate = D-ribose 5-phosphate [RHEA:18793]
  Cofactors: Mn(2+)
  Location: Cytoplasm
  Function: Isomerase that catalyzes the conversion of deoxy-ribose 1-phosphate (dRib-1-P) and ribose 1-phosphate (Rib-1-P) to deoxy-ribose 5-phosphate (dRib-5-P) and ribose 5-phosphate (Rib-5-P), respectively.
  Evidence for the pathway: by sequence model
Step 2 of 2: Deoxyribose-phosphate aldolase, gene deoC (VV1_1725), UniProt Q8DBT2, EC 4.1.2.4
  2-deoxy-D-ribose 5-phosphate = D-glyceraldehyde 3-phosphate + acetaldehyde [RHEA:12821]
  Location: Cytoplasm
  Function: Catalyzes a reversible aldol reaction between acetaldehyde and D-glyceraldehyde 3-phosphate to generate 2-deoxy-D-ribose 5-phosphate.
  Evidence for the pathway: by sequence model
